Pathway: L-arabinose degradation via L-arabinitol
Organism: Aspergillus terreus (strain NIH 2624 / FGSC A1156)

Class: Carbohydrate degradation

Sub-pathway: D-xylulose 5-phosphate from L-arabinose (fungal route)
Step 4 of 5: Probable D-xylulose reductase A, gene xdhA, UniProt Q0CWQ2, EC 1.1.1.9
  xylitol + NAD(+) = D-xylulose + NADH + H(+) [RHEA:20433]
  Cofactors: Zn(2+)
